Plastidial isoprenoid metabolism
A Chemical Probe for Increasing Leaf Tocopherol Levels by Coordinated Modulation of Biosynthesis, Competition and Storage. Pablo Perez‐Colao, et al. Plant Biotechnol J. 2026 Apr;24(4). PMC13140274, F1

Overview of plastidial isoprenoid metabolism. The methylerythritol 4‐phosphate (MEP) pathway produces geranylgeranyl diphosphate (GGPP) for carotenoid, chlorophyll, tocopherol, plastoquinone and phylloquinone biosynthesis. Some intermediates are shared by several pathways. Phytyl diphosphate (phytyl‐PP) for tocopherol and phylloquinone biosynthesis can be produced from GGPP reduction (direct pathway) or from the phosphorylation of phytol released from chlorophylls (indirect pathway). In leaves, both direct and indirect pathways supply phytyl‐PP for phylloquinone biosynthesis, but only the indirect pathway is involved in tocopherol biosynthesis under normal conditions. Homogentisic acid (HGA) for tocopherol and plastoquinone biosynthesis is produced from chorismate, an intermediate that is also used in the phylloquinone biosynthetic pathway. Dashed arrows represent multiple steps. The steps targeted by fosmidomycin (FSM) and norflurazon (NFZ) are indicated in red. Enzymes are indicated in bold and their Arabidopsis accession numbers are listed in Table S1
